DNA-thymidine-dimer (cpd37117) in ModelSEED biochemistry

formula C20H24N4O22P4R4, charge -4; SMILES *OP(=O)([O-])OC[C@H]1O[C@@H](N2C(=O)NC(=O)[C@]3(C)C2[C@]2(C)C(=O)NC(=O)N([C@H]4C[C@H](OP(=O)([O-])O*)[C@@H](COP(=O)([O-])O*)O4)C23)C[C@@H]1OP(=O)([O-])O*

Synonyms: a DNA containing cyclobutane_dTdT; a cyclobutane dimer of non-adjacent thymidines in DNA

MetaCyc DNA-thymidine-dimer

Consumed in:
- 2 H2O + DNA-thymidine-dimer <=> 2 DNA-containing-a-Apyrimidinic-Sites + 4a,4b-dimethylhexahydro-1,3,6,8-tetraazabiphenylene-2,4,5,7-tetrone (rxn45310)
- hn + DNA-thymidine-dimer <=> 2 DNA-thymidines (rxn48141)